# FabR - Psychromonadaceae/Aeromonadales

Organism: Psychromonadaceae/Aeromonadales
Source: RegPrecise 3
Regulator type: Transcription factor
Regulation mode: repressor
Genomes: Moritella sp. PE36 (9 genes); Psychromonas ingrahamii 37 (2 genes); Aeromonas hydrophila subsp. hydrophila ATCC 7966 (7 genes); Aeromonas salmonicida subsp. salmonicida A449 (7 genes)
Most common sites: AGCTAACACTTGTACTCT, GGCGCACAGCTGTTCGCT, GGCGTACAACTGTTACTT, AGCGAACAGCTGTGCGCC, GGCGAACGCTTGTTCGCT, AGCTTACACTTGTGCGCT

Regulated gene orthologs, most conserved first:
- OLE1 (Fatty acid desaturase (EC 1.14.19.1)): 4 of 4 genomes (PE36_01362, Ping_1494, AHA_0366, ASA_3966)
- hyIII (COG1272: Predicted membrane protein hemolysin III homolog): 3 of 4 genomes (PE36_03571, AHA_3493, ASA_0824)
- fabA (3-hydroxydecanoyl-[acyl-carrier-protein] dehydratase (EC 4.2.1.60)): 3 of 4 genomes (PE36_11777, AHA_2280, ASA_2000)
- lcfH (putative long-chain-fatty-acid--CoA ligase): 3 of 4 genomes (PE36_22265, AHA_0722, ASA_0719)
- plsC (1-acyl-sn-glycerol-3-phosphate acyltransferase (EC 2.3.1.51)): 3 of 4 genomes (PE36_00604, AHA_3740, ASA_0546)
- fabR (Unsaturated fatty acid biosythesis repressor FabR, TetR family): 3 of 4 genomes (Ping_1493, AHA_0367, ASA_3965)
- fadL (Long-chain fatty acid transport protein): 2 of 4 genomes (AHA_2144, ASA_2157)
- pfaA (omega-3 polyunsaturated fatty acid synthase subunit, PfaA): 1 of 4 genomes (PE36_12337)
- pfaB (omega-3 polyunsaturated fatty acid synthase subunit, PfaB): 1 of 4 genomes (PE36_12332)
- desC (Flavodoxin reductases (ferredoxin-NADPH reductases) family 1): 1 of 4 genomes (PE36_07177)
- desB (Acyl-CoA delta-9-desaturase, DesB): 1 of 4 genomes (PE36_07172)

Biological process: Fatty acid biosynthesis
Effector: Unsaturated acyl-ACP; Unsaturated acyl-CoA
Regulator family: TetR
